Organism: Escherichia coli (strain 55989 / EAEC)

Sub-pathway: D-glyceraldehyde 3-phosphate and glycerone phosphate from D-glucose
Step 2 of 4: Glucose-6-phosphate isomerase, gene pgi (EC55989_4513), UniProt B7LAX0, EC 5.3.1.9
  alpha-D-glucose 6-phosphate = beta-D-fructose 6-phosphate [RHEA:11816]
  Location: Cytoplasm
  Function: Catalyzes the reversible isomerization of glucose-6-phosphate to fructose-6-phosphate.
  Evidence for the pathway: by sequence model
Step 3 of 4: ATP-dependent 6-phosphofructokinase isozyme 1, gene pfkA (EC55989_4394), UniProt B7LA13, EC 2.7.1.11
  beta-D-fructose 6-phosphate + ATP = beta-D-fructose 1,6-bisphosphate + ADP + H(+) [RHEA:16109]
  Cofactors: Mg(2+)
  Regulation: Allosterically activated by ADP and other diphosphonucleosides, and allosterically inhibited by phosphoenolpyruvate.
  Location: Cytoplasm
  Evidence for the pathway: by sequence model

Sub-pathway: pyruvate from D-glyceraldehyde 3-phosphate
Step 3 of 5: 2,3-bisphosphoglycerate-dependent phosphoglycerate mutase, gene gpmA (EC55989_0734), UniProt B7LAF6, EC 5.4.2.11
  (2R)-2-phosphoglycerate = (2R)-3-phosphoglycerate [RHEA:15901]
  Evidence for the pathway: by sequence model
Step 3 of 5: Probable phosphoglycerate mutase GpmB, gene gpmB (EC55989_5057), UniProt B7LEP1, EC 5.4.2.-
  (2R)-2-phosphoglycerate = (2R)-3-phosphoglycerate [RHEA:15901]
  Evidence for the pathway: by sequence model
Step 4 of 5: Enolase, gene eno (EC55989_3054), UniProt B7LEJ8, EC 4.2.1.11
  (2R)-2-phosphoglycerate = phosphoenolpyruvate + H2O [RHEA:10164]
  Cofactors: Mg(2+)
  Location: Cytoplasm. Secreted. Cell surface
  Function: Catalyzes the reversible conversion of 2-phosphoglycerate (2-PG) into phosphoenolpyruvate (PEP). It is essential for the degradation of carbohydrates via glycolysis.
  Evidence for the pathway: by sequence model

Pathway: glycolysis (carbohydrate degradation) in Escherichia coli (strain 55989 / EAEC).
